ZNF384: innate immunity interactions
Curated in InnateDB. Organism: Homo sapiens.

Complex of 12 interactors (physical association). anti tag coimmunoprecipitation, epithelial cell, embryonic kidney cell line, PMID 21903422
ZNF384 interacts with TRIP6 (physical association). anti tag coimmunoprecipitation, epithelial cell, embryonic kidney cell line, PMID 26186194
ZNF384 interacts with TUBA3C (physical association). anti tag coimmunoprecipitation, epithelial cell, embryonic kidney cell line, PMID 26186194